Pathway figure: Glucocorticoid-induced apoptotic signaling pathway
Paper: Glucocorticoids promote apoptosis of proinflammatory monocytes by inhibiting ERK activity. Adrian Achuthan, et al. Cell Death Dis. 2018 Mar;9(3):267. PMC5833693, F6
Candidate Homo sapiens genes, from OCR of the figure and alias matching: GC, BCL2, BAD, GRB2

Caption: A schematic diagram illustrating a possible GM-CSF-induced ERK1/2 signaling pathway in monocytes which is inhibited by a GC leading to Bad deactivation and subsequent apoptosis. GM-CSF binding to its receptor activates a Raf/MEK/ERK signaling cascade leading in turn to ribosomal associated p90RSK kinase activation. The pro-apoptotic Bad protein is phosphorylated by p90RSK and subsequently binds to the cytoskeletal scaffold protein, 14-3-3. In the absence of a growth factor or upon inhibition of the Raf/MEK/ERK pathway by the pharmacological inhibitor (U0126) or a GC-induced phosphatase(s), p90RSK remains inactivated and is unable to phosphorylate Bad. Non-phosphorylated Bad in turn can interfere with the anti-apoptotic proteins, Bcl-xL and Bcl2, resulting in loss of mitochondrial membrane integrity and ultimately apoptosis
